Text mining of the figure suggests these Homo sapiens genes: CBS, GOT1, GOT2

Caption: By simultaneously inhibiting CBS activity and inhibiting GOT1, a key enzyme of the malate/aspartate shuttle, AOAA acts as an inducer of ‘synthetic lethality’ in cancer cells. CBS-derived H2S supports mitochondrial electron transport and cancer cell bioenergetics by donating electrons at complex II. By inhibiting CBS, AOAA suppresses this bioenergetic pathway. The malate-aspartate shuttle translocates electrons that are produced in glycolysis across the semipermeable inner membrane of the mitochondrion in order to support oxidative phosphorylation. These electrons enter the electron transport chain at complex I. The shuttle system is required because the mitochondrial inner membrane is impermeable to NADH (a primary reducing equivalent of the electron transport chain). In humans, the cytoplasmic enzyme (GOT1) is one of the key enzymes in the malate shuttle: it functions to catalyse the interconversion of aspartate and α-ketoglutarate to oxaloacetate and glutamate using pyridoxal phosphate as a cofactor. By inhibiting GOT1, AOAA reduces the transfer of electron donors to the mitochondria, thereby suppressing cancer cell bioenergetics. By the simultaneous inhibition of CBS and GOT1, AOAA interferes with two key pathways of cancer cell mitochondrial function.
Paper: Regulation of mitochondrial bioenergetic function by hydrogen sulfide. Part II. Pathophysiological and therapeutic aspects. Katalin Módis, et al. Br J Pharmacol. 2014 Apr;171(8):2123-2146. PMC3976626, F8
Pathway figure: By simultaneously inhibiting CBS activity and inhibiting GOT1, a key enzyme of the malate/aspartate shuttle, AOAA acts as an inducer of ‘synthetic lethality’ in cancer cells
